target of rapamycin complex 1 subunit TCO89
KEGG ortholog K25579
Symbol: TCO89

Functional classification
KEGG Orthology (KO) > Brite Hierarchies > Protein families: genetic information processing > Membrane trafficking
Membrane trafficking > Autophagy > Other autophagy associated proteins > mTORC1 complex

Genes in model organisms
Saccharomyces cerevisiae (budding yeast): TCO89

References
Reinke A et al. TOR complex 1 includes a novel component, Tco89p (YPL180w), and cooperates with Ssd1p to maintain cellular integrity in Saccharomyces cerevisiae. J Biol Chem 279:14752-62 (2004) PMID:14736892
